DOLK deficiency in N-glycan precursor biosynthesis
KEGG network element N00676, Homo sapiens
Type: Variant

[Definition]
F-PP -- (DHDDS+NUS1) >> SRD5A3 >> DOLK*

[Steps]
Step 1: F-PP (trans, trans-Farnesyl diphosphate) is processed by (DHDDS+NUS1), then SRD5A3.
Step 2: The mutant DOLK* fails to act on the product of SRD5A3.

[Variants]
22845v1  DOLK deficiency

[Metabolites]
trans,trans-Farnesyl diphosphate (C00448)

[Genes]
DHDDS; dehydrodolichyl diphosphate synthase subunit (GeneID 79947)
NUS1; NUS1, dehydrodolichyl diphosphate synthase subunit (GeneID 116150)
SRD5A3; steroid 5 alpha-reductase 3 (GeneID 79644)
DOLK; dolichol kinase (GeneID 22845)

[Network maps]
N-Glycan biosynthesis (nt06015)

[Pathways]
N-Glycan biosynthesis (hsa00510)
Terpenoid backbone biosynthesis (hsa00900)

[Diseases]
Congenital disorders of glycosylation type I (H00118)

[References]
Kranz C et al. A defect in dolichol phosphate biosynthesis causes a new inherited disorder with death in early infancy. Am J Hum Genet 80:433-40 (2007) doi:10.1086/512130
